Pathway figure: Putative cellular signaling pathways associated with nitric oxide (NO)-mediated inhibition of phenylephrine (PE)-induced contraction in response to mild hypothermia in isolated endothelium-intact rat aortae
Paper: Nitric oxide-mediated inhibition of phenylephrine-induced contraction in response to hypothermia is partially modulated by endothelial Rho-kinase. Soo Hee Lee, et al. Int J Med Sci. 2020;17(1):21-32. PMC6945562, Figure 9

Caption: Putative cellular signaling pathways associated with nitric oxide (NO)-mediated inhibition of phenylephrine (PE)-induced contraction in response to mild hypothermia in isolated endothelium-intact rat aortae . +: stimulation. -: inhibition. PI3K: phosphoinositide 3-kinase. eNOS: endothelial nitric oxide synthase. GC: guanylate cyclase. ?: unknown pathway. Line thickness and font size of plus or minus signs represent the magnitude of stimulation or inhibition.
